A pathway curated in 2 organisms.

Sub-pathway: catechol from anthranilate
Step 1 of 1:
- Anthranilate 1,2-dioxygenase large subunit (EC 1.14.12.1), 2 proteins: anthranilate + NADH + O2 + 3 H(+) = catechol + NH4(+) + CO2 + NAD(+); anthranilate + NADPH + O2 + 3 H(+) = catechol + NH4(+) + CO2 + NADP(+)
- Anthranilate 1,2-dioxygenase small subunit (EC 1.14.12.1), 2 proteins: anthranilate + NADH + O2 + 3 H(+) = catechol + NH4(+) + CO2 + NAD(+); anthranilate + NADPH + O2 + 3 H(+) = catechol + NH4(+) + CO2 + NADP(+)
- Anthranilate 1,2-dioxygenase system ferredoxin--NAD(+) reductase component (EC 1.18.1.3), 1 protein: 2 reduced [2Fe-2S]-[ferredoxin] + NAD(+) + H(+) = 2 oxidized [2Fe-2S]-[ferredoxin] + NADH
- Anthranilate 1,2-dioxygenase ferredoxin subunit, 1 protein
- Anthranilate 1,2-dioxygenase electron transfer component (EC 1.18.1.3), 1 protein: 2 reduced [2Fe-2S]-[ferredoxin] + NAD(+) + H(+) = 2 oxidized [2Fe-2S]-[ferredoxin] + NADH

Pathway: anthranilate degradation via hydroxylation (aromatic compound metabolism).
